Organism: Desulfovibrio vulgaris Hildenborough
Source: RegPrecise 3
Regulator type: Transcription factor
Size: 8 genes in 7 operons
Method: comparative genomics reconstruction; positions are relative to the first gene's start codon

Regulated operons:
- DVUA0089. Site: TGTAAGGTTTCTCGACA at -108 (score 4.9). Genes: DVUA0089: hypothetical protein.
- DVUA0032. Sites: TGTCGGAAAAGGCAACA at -257 (score 4.5); TGTCGGATAGGTTGACA at -168 (score 4.9). Genes: DVUA0032: protein of unknown function DUF1555.
- DVUA0031. Site: TGTCGGAGAACCTTACA at -97 (score 4.8). Genes: DVUA0031: protein of unknown function DUF1555.
- DVU1152. Sites: TGTCGACTGTCTTTACA at -421 (score 4.2); TGTCGGAAGACCTTACA at -343 (score 4.5). Genes: DVU1152: hypothetical protein.
- DVUA0030. Sites: TGTTGCCTTATCCGACA at -560 (score 4.6); TGTTGCGTTTTCCGACA at -540 (score 4.6). Genes: DVUA0030: hypothetical protein.
- DVUA0036. Sites: TGTCGGACAGGCTTACA at -213 (score 4.5); TGTCGGGTTTTCCGACA at -194 (score 5.2). Genes: DVUA0036: PEP-CTERM system TPR-repeat lipoprotein.
- DVU0132-DVU0133. Site: TGTAAAAAAAGCTGACA at -442 (score 5). Genes: DVU0132: protein of unknown function DUF81; DVU0133: hypothetical membrane protein.

Regulon: DVUA0057 regulon
Biological process: Biofilm formation
Regulator family: Fis
Regulator locus tag: DVUA0057
Regulog: DVUA0057 - Desulfovibrionales
